Targeting Bruton’s Tyrosine Kinase in Inflammatory and Autoimmune Pathologies
Targeting Bruton’s Tyrosine Kinase in Inflammatory and Autoimmune Pathologies. Stefan F. H. Neys, et al. Front Cell Dev Biol. 2021;9:668131. PMC8213343, F1

Role of Bruton’s tyrosine kinase (BTK) in various signaling pathways in B cells and myeloid cells. BTK is critical downstream of the B cell receptor (BCR). The BAFF receptor (BAFFR) transduces signals by coopting the BCR. The co-stimulatory receptor CD40 also signals via both the noncanonical NF-κB pathway and BTK. Eventually, these signaling pathways lead to the activation of downstream transcription factors—important for survival, differentiation, proliferation, and cytokine production of B cells. BTK also functions in inflammasome activation and in signaling downstream pattern recognition receptors, including triggering receptor expressed on myeloid cells 1 (TREM-1) and the Toll-like receptor (TLR) family. Activating FcγRs via BTK signaling, can stimulate cells to initiate cytokine production, phagocytosis, and microbicidal activity of engulfed pathogens. FcεRs can bind IgE and are mostly expressed on mast cells and basophils. When cross-linked, these receptors also signal via BTK, resulting in the quick release of histamines and antimicrobial peptides via degranulation. BTK is also involved in downstream signaling of G-protein coupled receptors (GPCR), such as chemokine and cytokine receptors. E-selectin–driven engagement of PSGL-1 induces downstream signaling via BTK to activate integrins. SYK, spleen tyrosine kinase; PLCγ2, phospholipase Cγ2; PI3K, phosphoinositide 3-kinase; ERK, extracellular signal-regulated kinase; NF-κB, nuclear factor-κB; TRAF, tumor necrosis factor receptor-associated factor; BAFF, B cell activating factor of the tumor necrosis factor superfamily; NLRP3, NLR family pyrin domain containing 3; ASC, apoptosis-associated speck like protein containing a caspase recruitment domain; DAP12, DNAX activation protein of 12 kDa; MyD88, myeloid differentiation primary response 88; MAL, MyD88 adaptor-like; IRF, interferon regulatory factor; DDX41, DEAD-box helicase 41; STING, stimulator of interferon genes; IL, interleukin; IFN, interferon; MCP-1, monocyte chemoattractant protein-1; TNFα, tumor necrosis factor α; FcγR, Fcγ receptor; FcεR, Fcε receptor; fMLP, N-Formylmethionyl-leucyl-phenylalanine; CXCL12, C-X-C-motif chemokine ligand 12; JAK, Janus kinase; PSGL-1, P-selectin glycoprotein ligand-1; ICAM, intercellular adhesion molecule.

Possible Homo sapiens genes, matched automatically to the figure's text: LYN, CXCL12, SYK, JAK1, JAK2, BTK, CD40, TRA, RELB, CD19, 108348016, BCR, IRF3, IFNG, IRF1, MAL, MYD88, COPE, TLR3, TLR9, TLR7, TLR4
Possible Mus musculus genes, matched automatically to the figure's text: Lyn, Cxcl12, Syk, Jak1, Jak2, Btk, Cd40, Relb, Cd19, Bcr, fc, Irf3, Ifng, Irf1, Ifna, Mal, Myd88, Cope, Tlr3, Tlr9, Tlr7, Trem1
